Ortholog: glucuronosyltransferase
KEGG ortholog K00699
Symbol: UGT
EC: 2.4.1.17

Reactions catalysed
  UDP-glucuronate + ROH <=> UDP + beta-D-Glucuronoside (R01383)
  Estrone + UDP-glucuronate <=> Estrone glucuronide + UDP (R02358)
  2 UDP-glucuronate + Bilirubin <=> 2 UDP + Bilirubin beta-diglucuronide (R02389)
  Androsterone + UDP-glucuronate <=> Androsterone glucuronide + UDP (R02478)
  Testosterone + UDP-glucuronate <=> Testosterone glucuronide + UDP (R02502)
  Retinoate + UDP-glucuronate <=> all-trans-Retinoyl-beta-glucuronide + UDP (R02902)
  Estradiol-17beta + UDP-glucuronate <=> Estradiol-17beta 3-glucuronide + UDP (R03091)
  Etiocholanolone + UDP-glucuronate <=> Etiocholan-3alpha-ol-17-one 3-glucuronide + UDP (R04352)
  2-Methoxyestrone + UDP-glucuronate <=> 2-Methoxyestrone 3-glucuronide + UDP (R04353)
  2-Methoxy-17beta-estradiol + UDP-glucuronate <=> 2-Methoxy-estradiol-17beta 3-glucuronide + UDP (R04354)
  UDP-glucuronate + Estriol <=> UDP + 16-Glucuronide-estriol (R04683)
  Trichloroethanol + UDP-glucuronate <=> Trichloroethanol glucuronide + UDP (R07106)
  SN-38 + UDP-glucuronate <=> SN38 glucuronide + UDP (R08259)
  UDP-glucuronate + Codeine <=> UDP + Codeine-6-glucuronide (R08261)
  Morphine + UDP-glucuronate <=> Morphine-3-glucuronide + UDP (R08262)
  Morphine + UDP-glucuronate <=> Morphine-6-glucuronide + UDP (R08263)
  UDP-glucuronate + H2O <=> UDP + D-Glucuronate (R08615)
  4-(Methylnitrosamino)-1-(3-pyridyl)-1-butanol + UDP-glucuronate <=> 4-(Methylnitrosamino)-1-(3-pyridyl)-1-butanol glucuronide + UDP (R09426)
  4-(Methylnitrosamino)-1-(3-pyridyl)-1-butanol + UDP-glucuronate <=> NNAL-N-glucuronide + UDP (R09427)
  UDP-glucuronate + Acceptor <=> UDP + Acceptor beta-D-glucuronoside (R09428)

Pathways
  Pentose and glucuronate interconversions (map00040)
  Ascorbate and aldarate metabolism (map00053)
  Steroid hormone biosynthesis (map00140)
  Retinol metabolism (map00830)
  Porphyrin metabolism (map00860)
  Metabolism of xenobiotics by cytochrome P450 (map00980)
  Drug metabolism - cytochrome P450 (map00982)
  Drug metabolism - other enzymes (map00983)
  Metabolic pathways (map01100)
  Biosynthesis of secondary metabolites (map01110)
  Biosynthesis of cofactors (map01240)
  Bile secretion (map04976)
  Chemical carcinogenesis - DNA adducts (map05204)
  Chemical carcinogenesis - receptor activation (map05207)

Modules
  Glucuronate pathway (uronate pathway) (M00014)
  Ascorbate biosynthesis, animals, glucose-1P => ascorbate (M00129)

Diseases
  Hyperbilirubinemia (H00208)
  Osteoporosis (H01593)
  Crigler-Najjar syndrome (H02054)
  Gilbert syndrome (H02055)
  Transient familial neonatal hyperbilirubinemia (H02152)

Functional classification
  KEGG Orthology (KO) > Brite Hierarchies > Protein families: metabolism > Glycosyltransferases
  Enzymes > 2. Transferases > 2.4  Glycosyltransferases > 2.4.1  Hexosyltransferases > 2.4.1.17  glucuronosyltransferase
  Glycosyltransferases > Others > Hydrophobic molecule

Genes in model organisms
  Homo sapiens (human): UGT2B11, UGT2A1, UGT2B28, UGT1A10, UGT1A8, UGT1A7, UGT1A6, UGT1A5, UGT1A9, UGT1A4, UGT1A1, UGT1A3, UGT2A2, UGT2B4, UGT2B7, UGT2B10, UGT2B15, UGT2B17, UGT2A3
  Mus musculus (house mouse): Ugt2b38, Ugt2b34, Ugt2b37, Ugt1a2, Ugt2b5, Ugt2b36, Ugt2b35, Ugt1a10, Ugt1a7c, Ugt1a5, Ugt1a9, Ugt1a6b, Ugt1a1, Ugt2a2, Ugt1a8, Ugt2b1, Ugt2a3, Ugt2a1, Ugt1a6a
  Drosophila melanogaster (fruit fly): Ugt301D1, Ugt37A1, Ugt307A1, Ugt37C2, 2L:<16796595..>16798273 Ugt37E1, Ugt49C1, Ugt304A1, 3R:complement(<11164423..>11166074) Ugt35E1, Ugt36E1, Ugt36D1, Ugt36F1, Ugt37D1, Ugt36A1, Ugt35D1, Ugt316A1, Ugt49B1, Ugt317A1, Ugt303A1, Ugt37A2, Ugt37A3, Ugt49B2, Ugt35C1, Ugt35A1, Ugt35E2, Ugt302K1, Ugt37C1, Ugt37B1
  Caenorhabditis elegans (nematode): ugt-46, ugt-23, ugt-48, ugt-15, ugt-58, ugt-61, ugt-62, ugt-59, ugt-55, ugt-56, ugt-50, ugt-18, ugt-6
  Rattus norvegicus (rat): Ugt1a6a, 134478834, Ugt1a7c, Ugt1a1, Ugt2b, Ugt2b15, Ugt2b1, Ugt2b7, Ugt2a3, Ugt2b37, Ugt1a8, Ugt2b34, Ugt1a2, Ugt1a3, Ugt1a9, Ugt2b34l1, Ugt1a5, Ugt2a1, Ugt2b35
  Danio rerio (zebrafish): ugt5e1, ugt2a1, ugt1a2, ugt1a7, ugt1b2, ugt2b1, ugt1a6, ugt1a5, ugt2b3, ugt1b5, ugt2a3, ugt1a4, ugt2b5, ugt1b3, ugt5b1, ugt5b3, ugt5d1, ugt5a5, ugt5a4, ugt5b2, ugt5f1, 137495553, ugt5a3, ugt1ab, ugt2a2, ugt5g2, ugt1b1, ugt5g1, 571561, ugt5a1, ugt1a1, ugt5b6, ugt5c2, ugt2a5, ugt5a2, ugt5b4, ugt2a4, ugt2b6, ugt1b4, ugt1b7, ugt2a6

Cross-references
  GO: 0015020
  CAZy: GT1

References
  Green MD et al. Strain differences in purified rat hepatic 3 alpha-hydroxysteroid UDP-glucuronosyltransferase. Biochem J 230:403-9 (1985) PMID:3931633
  Strassburg CP et al. Differential expression of the UGT1A locus in human liver, biliary, and gastric tissue: identification of UGT1A7 and UGT1A10 transcripts in extrahepatic tissue. Mol Pharmacol 52:212-20 (1997) PMID:9271343
